MNXR170272: reaction in the MetaNetX namespace

Reaction: 2-(5Z,8Z,11Z,14Z)-eicosatetraenoyl-sn-glycero-3-phosphocholine (MNXM1369680) + H(+) (MNXM1) + tetradecanoate (MNXM314) = 1-tetradecanoyl-2-(5Z,8Z,11Z,14Z-eicosatetraenoyl)-sn-glycero-3-phosphocholine (MNXM69152) + H2O (WATER)
Mass and charge balanced.

The same reaction in each source database:
- Rhea 54396: 1-tetradecanoyl-2-(5Z,8Z,11Z,14Z-eicosatetraenoyl)-sn-glycero-3-phosphocholine + H2O = 2-(5Z,8Z,11Z,14Z)-eicosatetraenoyl-sn-glycero-3-phosphocholine + tetradecanoate + H(+)
